Pathway figure: Proposed catalytic mechanism for PseG based on modeling of the UDP-sugar complex and activity analysis of substitution derivatives
Paper: Structural and Functional Analysis of Campylobacter jejuni PseG. Erumbi S. Rangarajan, et al. J Biol Chem. 2009 Jul 31;284(31):20989-21000. PMC2742864, FIGURE 5
Automatic matches of the figure's words to Homo sapiens gene names (unchecked): ADCY4, ADCY2, ADCY5, ADCY9, ADCY10, ADCY6, ADCY7, ADCY8, ADCY1, ADCY3, OFCC1

Caption: Proposed catalytic mechanism for PseG based on modeling of the UDP-sugar complex and activity analysis of substitution derivatives. Here, PseG employs a single displacement mechanism involving C–O bond cleavage via direct attack of the anomeric carbon by a hydroxide nucleophile. Specifically, the residue His17 performs a base-catalyzed attack of water by abstracting a proton. The activated water is anchored with its other proton hydrogen-bonded to the main-chain carbonyl of Ile13, and it is further stabilized by the partially positively charged edge of the aromatic ring of Tyr78 (not shown). Several PseG residues participate in direct intermolecular interactions with the sugar moiety and stabilize the Michaelis complex, including Asn255 that appears as a determinant in selecting the twist-boat conformation already present in the free substrate. This twist-boat conformation of the sugar appears primed for catalysis, as it exposes the C-1 atom and favors attack by the His17-activated water, resulting in inversion of stereochemistry at C-1 and cleavage of the C-1–OGly bond. The liberated sugar product is expected to attain an equilibrium distribution of α and β anomers that interconvert nonenzymatically in solution. The inset shows a proposed scheme for His17 acting as a general base, abstracting a proton from water, or via the H17N substitution H-bonding with the proposed catalytic water molecule.
